C1x-C1y:*-O1a:C1y+C2x-C1y+C1y; C1y-C1z:*-O1a:C1x+C1z+C2y-C1x+C1z+C1z; C2x-C1y:*-O2x:C1x+C2y-C1y+C1z; C2y-C1z:*-O2x:C1y+C1y+C2x-C1y+C1z+C1y
KEGG reaction class RC03144 (atom-type changes at the reaction centre, the different atoms and the matched atoms)

## Substrate-product pairs
12-Demethyl-11,12-dehydropaspaline / Terpendole I

## Reactions
12-Demethyl-11,12-dehydropaspaline + 3 Oxygen + 3 NADPH + 3 H+ <=> Terpendole I + 3 NADP+ + 3 H2O (R10379)

## Pathways
Indole diterpene alkaloid biosynthesis (rn00403)
Biosynthesis of secondary metabolites (rn01110)

## Orthologs
cytochrome P450 monooxygenase [EC:1.14.13.-] (K18393)
